Prss42 (MGI:MGI:2665280)
Organism: Mus musculus
Type: Gene Ontology causal activity model

Annotated activities:
- Prss42 acts causally upstream of or within spermatogenesis [direct assay: PMID 23536369]
- Prss42 acts causally upstream of or within germ cell development [direct assay: PMID 23536369]
Other statements:
- Prss42 (located in cytoplasm) [direct assay: PMID 23536369]
- Prss42 (located in plasma membrane) [direct assay: PMID 23536369]